Rienksma2014 - Genome-scale constraint-based metabolic model of M.tuberculosis (BioModels MODEL1411110000): Cysteine and methionine metabolism
Organism: Mycobacterium tuberculosis
26 reactions and 18 genes.

1. R02743, EC 2.3.2.4
   gamma-L-Glutamyl-L-cysteine -> L-Cysteine + Pidolic acid  (cytoplasm)

2. R00782, EC 4.4.1.-
   H2O + L-Cysteine -> Pyruvate + NH3 + Hydrogen sulfide  (cytoplasm)
   Genes: Rv1464

3. R00897, EC 2.5.1.47
   Hydrogen sulfide + O-Acetyl-L-serine -> Acetate + L-Cysteine  (cytoplasm)
   Genes: Rv2334 or Rv0848 or Rv1336

4. ISCS, EC 4.4.1.-
   L-Cysteine + Fe2+ -> L-Alanine + Oxidized ferredoxin  (cytoplasm)
   Genes: Rv3025c or Rv1464

5. R03260, EC 2.5.1.48
   L-Cysteine + O-Succinyl-L-homoserine -> Succinate + L-Cystathionine  (cytoplasm)
   Genes: Rv1079

6. R01001, EC 4.4.1.1
   H2O + L-Cystathionine <-> 2-Oxobutanoate + NH3 + L-Cysteine  (cytoplasm)
   Genes: Rv1079

7. R03217, EC 2.5.1.48
   L-Cysteine + O-Acetyl-L-homoserine -> Acetate + L-Cystathionine  (cytoplasm)
   Genes: Rv1079

8. R01286, EC 4.4.1.8
   H2O + L-Cystathionine -> Pyruvate + NH3 + L-Homocysteine  (cytoplasm)

9. R00650, EC 2.1.1.10
   S-Adenosyl-L-methionine + L-Homocysteine -> L-Methionine + S-Adenosyl-L-homocysteine  (cytoplasm)
   Genes: Rv2458

10. R04405, EC 2.1.1.14
   L-Homocysteine + 5-Methyltetrahydropteroyltri-L-glutamate <-> L-Methionine + Tetrahydropteroyltri-L-glutamate  (cytoplasm)
   Genes: Rv1133c

11. R00946, EC 2.1.1.13
   L-Homocysteine + 5-Methyltetrahydrofolate <-> L-Methionine + Tetrahydrofolate  (cytoplasm)
   Genes: Rv2124c and Rv1133c

12. R00177, EC 2.5.1.6
   ATP + H2O + L-Methionine -> Orthophosphate + Diphosphate + S-Adenosyl-L-methionine  (cytoplasm)
   Genes: Rv1392

13. R07606, EC 1.8.4.11
   H2O + L-Methionine + Thioredoxin disulfide <-> Thioredoxin + L-Methionine (S)-S-oxide  (cytoplasm)
   Genes: Rv0137c

14. R00192, EC 3.3.1.1
   H2O + S-Adenosyl-L-homocysteine -> Adenosine + L-Homocysteine  (cytoplasm)
   Genes: Rv3248c

15. R00194, EC 3.2.2.9
   H2O + S-Adenosyl-L-homocysteine <-> Adenine + S-Ribosyl-L-homocysteine  (cytoplasm)
   Genes: Rv0091

16. R01401, EC 3.2.2.16
   H2O + 5-Mehylthioadenosine <-> Adenine + 5-Methylthio-D-ribose  (cytoplasm)
   Genes: Rv0091

17. R00899, EC 3.4.11.1
   H2O + L-Cysteinylglycine <-> Glycine + L-Cysteine  (cytoplasm)

18. R01287, EC 2.5.1.49
   Hydrogen sulfide + O-Acetyl-L-homoserine -> Acetate + L-Homocysteine  (cytoplasm)
   Genes: Rv3340

19. R01288, EC 2.5.1.48
   Hydrogen sulfide + O-Succinyl-L-homoserine -> Succinate + L-Homocysteine  (cytoplasm)
   Genes: Rv0391

20. R01777, EC 2.3.1.46
   Succinyl-CoA + L-Homoserine <-> CoA + O-Succinyl-L-homoserine  (cytoplasm)

21. R00999, EC 2.5.1.48
   H2O + O-Succinyl-L-homoserine -> 2-Oxobutanoate + NH3 + Succinate  (cytoplasm)
   Genes: Rv1079

22. R00494, EC 2.3.2.2
   H2O + Glutathione <-> L-Glutamate + L-Cysteinylglycine  (cytoplasm)

23. R01776, EC 2.3.1.31
   Acetyl-CoA + L-Homoserine <-> CoA + O-Acetyl-L-homoserine  (cytoplasm)
   Genes: Rv3341

24. R00586, EC 2.3.1.30
   Acetyl-CoA + L-Serine <-> CoA + O-Acetyl-L-serine  (cytoplasm)
   Genes: Rv2335

25. MTHF1
   5,10-Methylenetetrahydrofolate + FADH2 -> FAD + 5-Methyltetrahydrofolate  (cytoplasm)

26. R01402, EC 2.4.2.28
   Orthophosphate + 5-Mehylthioadenosine -> Adenine + S-Methyl-5-thio-D-ribose 1-phosphate  (cytoplasm)
   Genes: Rv0535

Genes: Rv1464, Rv3025c, Rv1079, Rv3248c, Rv2334, Rv0848, Rv1336, Rv2458, Rv0091, Rv3341, Rv2335, Rv1133c, Rv3340, Rv2124c, Rv1392, Rv0535, Rv0391, Rv0137c